Organism: Capra hircus
Source: miRTarBase
Content: experimentally tested microRNA to target interactions; genes are those of the organism named

Repressed targets with strong evidence (1):
- FLT1 (fms related receptor tyrosine kinase 1): Luciferase reporter assay, RNA-seq, qRT-PCR; PMID 32849809

microRNA: chi-miR-106a-5p
